MNXR142171: reaction in the MetaNetX namespace

Reaction: 3 S-adenosyl-L-homocysteine + ubiquinol-2 = 3 S-adenosyl-L-methionine + 5-Hydroxy-2-polyprenylphenol + O2
Not balanced or not checked.
Compounds:
- S-adenosyl-L-homocysteine (MNXM1102167; chebi:57856), C14H20N6O5S, charge 0, SMILES NC1=NC=NC2=C1N=CN2[C@@H]1O[C@H](CSCC[C@H]([NH3+])C(=O)[O-])[C@@H](O)[C@H]1O
- ubiquinol-2 (MNXM13204; chebi:167578), C19H28O4, charge 0, SMILES COC1=C(O)C(C)=C(C/C=C(\C)CCC=C(C)C)C(O)=C1OC
- S-adenosyl-L-methionine (MNXM1363767; chebi:59789), C15H23N6O5S, charge 1, SMILES C[S+](CC[C@H]([NH3+])C(=O)[O-])C[C@H]1O[C@@H](N2C=NC3=C2N=CN=C3N)[C@H](O)[C@@H]1O
- 5-Hydroxy-2-polyprenylphenol (MNXM726125; seedM:cpd12781)
- O2 (MNXM735438; chebi:15379), O2, charge 0, SMILES O=O

The same reaction in each source database:
- ModelSEED rxn06107: 3 S-Adenosyl-homocysteine + 3 H+ + QH2 = O2 + 3 S-Adenosyl-L-methionine + 5-Hydroxy-2-polyprenylphenol
